TFC3 (SGD:S000000001)
GO-CAM causal activity model. Organism: Saccharomyces cerevisiae S288C.

Annotated activities:
- TFC3 acts in transcription by RNA polymerase III [PMID 2183033]
- TFC3 acts in 5S class rRNA transcription by RNA polymerase III [PMID 2183033]
- TFC3 acts in protein localization to chromatin [PMID 18708580]
Other statements:
- TFC3 (contributes to DNA binding, bending) [PMID 2002052]
- TFC3 (contributes to RNA polymerase III type 1 promoter sequence-specific DNA binding) [PMID 2404611]
- TFC3 (contributes to RNA polymerase III type 2 promoter sequence-specific DNA binding) [PMID 2404611]
- TFC3 (located in mitochondrion) [PMID 14576278]
- TFC3 (part of transcription factor TFIIIC complex) [PMID 2180956]